PCDHB16: pathway-derived functional interactions
Reactome functional interaction network. Organism: Homo sapiens.

- PCDHB16 is acted on by [catalysis, same complex, shared input] CTNNB1.
- PCDHB16 is functionally linked, without direction, to [same complex, shared input] ACTA1, ACTA2, ACTB, ACTBL2, ACTC1, ACTG1, ACTG2, CTNNA2.
- PCDHB16 is functionally linked, without direction, to [same complex] CTNNA1, CTNNA3, CTNNAL1.
- PCDHB16 is functionally linked, without direction, to [shared input] CDH1, CDH10, CDH11, CDH12, CDH13, CDH15, CDH16, CDH17, CDH18, CDH19, CDH20, CDH22, CDH23, CDH24, CDH3, CDH4, CDH5, CDH6, CDH7, CDH8, CDH9, CDHR1, CDHR2, CELSR1, CELSR2, CELSR3, DCHS1, FAT1, FAT2, PCDH1, PCDH10, PCDH11X, PCDH11Y, PCDH12, PCDH15, PCDH20, PCDH7, PCDH8, PCDH9, PCDHA1, PCDHA10, PCDHA11, PCDHA12, PCDHA13, PCDHA2, PCDHA3, PCDHA4, PCDHA5, PCDHA6, PCDHA7, PCDHA8, PCDHA9, PCDHAC1, PCDHAC2, PCDHB1, PCDHB10, PCDHB11, PCDHB12, PCDHB13, PCDHB14, PCDHB15, PCDHB2, PCDHB3, PCDHB4, PCDHB5, PCDHB6, PCDHB7, PCDHB8, PCDHGA1, PCDHGA10, PCDHGA11, PCDHGA12, PCDHGA2, PCDHGA3, PCDHGA5, PCDHGA6, PCDHGA7, PCDHGA8, PCDHGB1, PCDHGB2, PCDHGB4, PCDHGB6, PCDHGB7, PCDHGC3, PCDHGC4, PCDHGC5.